The regulation of neuronal migration and neurite outgrowth by the MRTF/Srf pathway
Myocardin-related transcription factors regulate the Cdk5/Pctaire1 kinase cascade to control neurite outgrowth, neuronal migration and brain development. Mayssa H. Mokalled, et al. Development. 2010 Jul 15;137(14):2365-2374. PMC2889604, F7

Model for the regulation of neuronal migration and neurite outgrowth by the MRTF/Srf pathway. MRTFs are essential mediators of Srf signaling in the mouse brain and key regulators of the dynamics of the actin cytoskeleton. Together with Srf, MRTFs regulate the expression of β-actin and other actin-binding proteins, such as gelsolin. In addition, activation of MRTF/Srf signaling regulates the expression of the Pctaire1 kinase, which is involved in the regulation of neurite outgrowth. Under normal conditions, the MRTF/Srf pathway regulates the activity of Cdk5, which phosphorylates and inactivates Pak1. Decreased Pak1 activity results in diminished LimK activity towards phosphorylation of cofilin, resulting in increased actin severing. Genetic ablation of MRTFs in the mouse brain disrupts actin dynamics by disrupting the expression and/or activity of actin and the actin-severing proteins gelsolin and cofilin, resulting in defective neuronal migration and neurite outgrowth.

Candidate Homo sapiens genes, from OCR of the figure and alias matching: RHO, SRF, PAK1, CDK5
